Carnegine
KEGG compound C09375
Also called: (+/-)-Carnegine

## Properties
Formula: C13H19NO2
Exact mass: 221.1416
Mol weight: 221.30

## Classification
Phytochemical compounds > Alkaloids > Alkaloids derived from tyrosine > Isoquinoline alkaloids

## Cross-references
CAS: 490-53-9
PubChem: 11566
ChEBI: 64
KNApSAcK: C00001831
J-GLOBAL: J472.922F
